4-anisidine
Mesocricetus auratus, Comparative Toxicogenomics Database, MeSH C013813

Interactions in context:
- NAT2 protein results in increased acetylation of 4-anisidine (PMID 15627487)
